gria2a (ZFIN:ZDB-GENE-020125-3)
GO-CAM causal activity model. Organism: Danio rerio.

Annotated activities:
- gria2a acts causally upstream of or within neural crest cell development [PMID 24818983]
- gria2a acts causally upstream of or within nervous system development [PMID 24818983]
- gria2a acts causally upstream of or within anterior lateral line development [PMID 24818983]
- gria2a acts causally upstream of or within embryonic cranial skeleton morphogenesis [PMID 24818983]
- gria2a acts causally upstream of or within posterior lateral line system development [PMID 24818983]